Correlation of multiple markers of cell death signaling pathway in the hippocampal dentate gyrus (DG) of postmortem AUD human brain
Hippocampal TNF-death receptors, caspase cell death cascades, and IL-8 in alcohol use disorder. Wen Liu, et al. Mol Psychiatry. 2021;26(6):2254-2262. PMC7483234, F3

Correlation analysis with significant Pearson correlation of AUD-induced activation cell death signaling pathway across all protein markers used in the DG. Only statistically significant correlations are shown. Blue solid line indicates statistically significant correlation p value < 0.05; purple solid line indicates that p value < 0.01; red solid line indicates that p value < 0.005. The value of correlation coefficient r is located across the line between markers.

Candidate Homo sapiens genes, from OCR of the figure and alias matching: TNFRSF25, TRADD, FAS
Candidate Mus musculus genes, from OCR of the figure and alias matching: Tnfrsf25, Tradd, Fasl, Fas
